Organism: Hyphomonas neptunium (strain ATCC 15444)

Member: tRNA-cytidine(32) 2-sulfurtransferase, gene ttcA (HNE_2769), UniProt Q0BYJ5, EC 2.8.1.-
  cytidine(32) in tRNA + S-sulfanyl-L-cysteinyl-[cysteine desulfurase] + AH2 + ATP => 2-thiocytidine(32) in tRNA + L-cysteinyl-[cysteine desulfurase] + A + AMP + diphosphate + H(+) [RHEA:57048]
  Cofactors: Mg(2+), [4Fe-4S] cluster
  Location: Cytoplasm
  Evidence for the pathway: by sequence model

Pathway: tRNA modification in Hyphomonas neptunium (strain ATCC 15444).
